Possible Homo sapiens genes, matched automatically to the figure's text: SENP6, GCLC, SOD2

Caption: Scheme depicting the proposed mechanisms for the neuroprotective effects of Tat‐Nrf2 peptide treatment in ischemic stroke. Following ischemic stroke, Tat‐Nrf2 peptide treatment specifically blocked the binding of SENP6 with Nrf2 and inhibited SENP6‐mediated deSUMOylation of Nrf2, followed by blocking its ubiquitin proteasome‐dependent degradation, thus potentiating the Nrf2‐ARE signaling pathway, which promotes the expression of ARE‐regulated antioxidative genes, ultimately reducing oxidative stress and exerting anti‐ischemic neuroprotective effects
Paper: SENP6‐Mediated deSUMOylation of Nrf2 Exacerbates Neuronal Oxidative Stress Following Cerebral Ischemia and Reperfusion Injury. Qian Xia, et al. Adv Sci (Weinh). 2025 Feb;12(7). PMC11831438, F10
Pathway figure: Scheme depicting the proposed mechanisms for the neuroprotective effects of Tat‐Nrf2 peptide treatment in ischemic stroke
